Kinetic measurements of one enzymatic reaction
Legionella pneumophila: enzyme, RAB1B (Q9H0U4), drrA (Q5ZSQ3). Source: Reversible phosphocholination of Rab proteins by Legionella pneumophila effector proteins (PMID 22307087).
  forward direction

Reaction: ATP + O-Phosphocholine-Rab1b-GppNHp <-> Diphosphate + O(4)-(5'-Adenylyl)-O-Phosphocholine-Rab1b-GppNHp (SABIO-RK)